Increase, Androgen receptor protein expression/abundance leads to Alterations, Cellular proliferation / hyperplasia
Key event relationship 2910, AOP-Wiki
Upstream event: Increase, Androgen receptor protein expression/abundance
Downstream event: Alterations, Cellular proliferation / hyperplasia

Part of:
- Androgen receptor activation leading to prostate cancer (AOP 495)